# (2S)-5-[(5'-Adenylyl)oxy]-5-imino-2-aminopentanoate <=> alpha-Amino-gamma-cyanobutanoate + AMP
KEGG reaction R13609

Equation:
(2S)-5-[(5'-Adenylyl)oxy]-5-imino-2-aminopentanoate <=> alpha-Amino-gamma-cyanobutanoate + AMP

Enzymes:
* 3-cyano-L-homoalanine synthase (EC 4.2.1.186)

Comment:
* the last step of three-step reaction (see R13610, R00087+R16308+R13609)
